MNXR140362: reaction in the MetaNetX namespace

Reaction: S-adenosyl-L-homocysteine + H(+) + 3,3'-O-dimethylquercetin = S-adenosyl-L-methionine + 3',4',5,7-tetrahydroxy-3-methoxyflavone
Mass and charge balanced.
Compounds:
- S-adenosyl-L-homocysteine (MNXM1102167; chebi:57856), C14H20N6O5S, charge 0, SMILES NC1=NC=NC2=C1N=CN2[C@@H]1O[C@H](CSCC[C@H]([NH3+])C(=O)[O-])[C@@H](O)[C@H]1O
- H(+) (MNXM1; mnx:PROTON), H, charge 1, SMILES [H+]
- 3,3'-O-dimethylquercetin (MNXM681007; chebi:194063), C17H13O7, charge -1, SMILES COC1=C(O)C=CC(C2=C(OC)C(=O)C3=C(C=C([O-])C=C3O)O2)=C1
- S-adenosyl-L-methionine (MNXM1363767; chebi:59789), C15H23N6O5S, charge 1, SMILES C[S+](CC[C@H]([NH3+])C(=O)[O-])C[C@H]1O[C@@H](N2C=NC3=C2N=CN=C3N)[C@H](O)[C@@H]1O
- 3',4',5,7-tetrahydroxy-3-methoxyflavone (MNXM2326; chebi:57928), C16H11O7, charge -1, SMILES COC1=C(C2=CC(O)=C(O)C=C2)OC2=C(C1=O)C(O)=CC([O-])=C2
EC numbers: 2.1.1

The same reaction in each source database:
- MetaCyc RXN-13930: S-adenosyl-L-methionine + 3-O-methylquercetin => 3,3'-dimethylquercetin + S-adenosyl-L-homocysteine
- Rhea 74715: 3',4',5,7-tetrahydroxy-3-methoxyflavone + S-adenosyl-L-methionine = 3,3'-O-dimethylquercetin + S-adenosyl-L-homocysteine + H(+)
- ModelSEED rxn42624: S-Adenosyl-L-methionine + 3-O-Methylquercetin = S-Adenosyl-homocysteine + H+ + 3,3'-dimethylquercetin
